Organism: Homo sapiens
Source: CORUM
Cell line: HEK293 cells
Purification: coimmunoprecipitation
Reference: PMID 15784617

Subunits (2):
- NRIP1 (nuclear receptor interacting protein 1): Nuclear receptor-interacting protein 1
- AR (androgen receptor): Androgen receptor

Complex: AR-NRIP1 complex
Transient transfection and luciferase activity assays suggested that NRIP is a ligand-dependent coactivator of steroid receptors (androgen and glucocorticoid) in distinct promoters.
Functions: nucleus; response to testosterone; positive regulation of DNA-templated transcription; cellular response to steroid hormone stimulus
Drugs: Using luciferase reporter gene experiments in HEK293 cells and C33A cells, it was shown that (the non-FDA approved drug) dihydrotestosterone (DHT) increases the activity of the AR-NRIP1 complex (PMID: 15784617).
